Text mining of the figure suggests these Caenorhabditis elegans genes: rec-8, him-3, nos-3, gld-1, gid-1, lag-2, glp-1, gip-1, lag-1, gld-2, gid-2, gld-3, fog-2, fem-1, fog-1, fog-3, tra-2, her-1, fem-2, tra-1, tra-3, fem-3, fbf-1, fbf-2

Caption: The proliferation/differentiation balance and sex determination in the C. elegans germ line. (A) A wild-type adult (one day past the fourth larval stage) hermaphrodite dissected gonad arm stained with DAPI (blue) to visualize nuclear morphology, anti-REC-8 antibodies (green) to mark mitotically cycling cells, and anti-HIM-3 antibodies (red) to mark meiotic cells. Distal is to the left, with mitotic or proliferative cells existing in the distal end of the gonad arm. Cells move proximally, entering meiosis in the transition zone, and eventually forming first sperm, then oocytes. Scale bar =20 microns. (B) A simplified genetic pathway showing genes involved in regulating the proliferation vs. differentiation decision in the C. elegans germ line. Genes that promote proliferation are shown in green, while genes that inhibit proliferation and/or promote meiotic entry are shown in black. lag-2, glp-1 and lag-2, which encode components of the core Notch signaling pathway, through a number of intermediates, inhibit the activities of genes in two redundant downstream pathways, referred to as the gld-1 and gld-2 pathways. As cells move away from the distal end of the gonad, the gld-1 and gld-2 pathways become active, thereby promoting meiotic entry (differentiation) and/or inhibiting proliferation. Adapted from () (C) A simplified genetic pathway showing the genetic relationships between genes involved in regulating sex determination in the C. elegans germ line. Genes that promote the male fate are shown in blue, while genes that promote the female fate are shown in black. Hermaphrodites first produce sperm, and then a switch is made during development such that adult hermaphrodites produce oocytes. Adapted from ().
Paper: TEG-1 CD2BP2 regulates stem cell proliferation and sex determination in the C. elegans germ line and physically interacts with the UAF-1 U2AF65 splicing factor. Chris Wang, et al. Dev Dyn. ;241(3):505-521. PMC3466600, F1
Pathway figure: The proliferation/differentiation balance and sex determination in the C
